Pathway: N(7)-methylguanine-tRNA biosynthesis
Organism: Cupriavidus necator (strain ATCC 17699 / DSM 428 / KCTC 22496 / NCIMB 10442 / H16 / Stanier 337) (Ralstonia eutropha)

Class: tRNA modification

Member: tRNA (guanine-N(7)-)-methyltransferase, gene trmB (H16_A2870), UniProt Q0K7S5, EC 2.1.1.33
  guanosine(46) in tRNA + S-adenosyl-L-methionine = N(7)-methylguanosine(46) in tRNA + S-adenosyl-L-homocysteine [RHEA:42708]
  Function: Catalyzes the formation of N(7)-methylguanine at position 46 (m7G46) in tRNA.
  Evidence for the pathway: by sequence model
